A putative metabolic map described the pathway including the floral scent metabolic pathway and lignin pathway during the degradation of anthocyanins in B
Proteomics Reveal the Profiles of Color Change in Brunfelsia acuminata Flowers. Min Li, et al. Int J Mol Sci. 2019 Apr;20(8):2000. PMC6514780, F8

A putative metabolic map described the pathway including the floral scent metabolic pathway and lignin pathway during the degradation of anthocyanins in B. acuminata petals. The diagram shows the different pathways. The diagram summarizes the results of qRT-PCR, MALDI-TOF/TOF and GC-TOF-MS analyses. The dashed black arrows represent several consecutive enzymatic steps. The color of the box indicates the method by which they were identified. The red arrow represents up or down and the symbol with * in the picture is expressed as an important substance identified in the petals. Enzymes: SAMT, salicylic acid carboxyl methyltransferase; COMT, catechol O-methyl transferase; CCoA-OMT, caffeoyl-CoA O-methyl; OMT, Anthocyanin-O-methyl transferase. Genes: CHS, chalcone synthase; CHI, chalcone isomerase; F3′5′H, flavonoid 3′5′-hydroxylase.
